Drug group: Prostaglandin E1 derivative
KEGG drug group DG01611

Class
* Hormonal agent
* DG01961  Prostaglandin derivative

Members
* D00419  Misoprostol (JAN/USP/INN)  <JP/US>
* Limaprost
* D02722  Limaprost (INN)
* D02860  Limaprost alfadex (JP19)  <JP>
* Alprostadil
* D00180  Alprostadil (JP19/USP/INN)  <JP/US>
* D02705  Alprostadil alfadex (JP19)  <JP>
* D02073  Gemeprost (JAN/USAN/INN)  <JP>
* D01869  Ornoprostil (JAN/INN)
* D02723  Ecraprost (USAN/INN)
* D03187  Butaprost (USAN/INN)
* D05732  Rioprostil (USAN/INN)
